Probable Xaa-Pro aminopeptidase PADG_06815 (gene (REFSEQ) HYPOTHETICAL PROTEIN, UniProt C1GHS9, HMDBP14101); also called Aminoacylproline aminopeptidase, Prolidase

Organism: Paracoccidioides brasiliensis
EC: 3.4.11.9
Specific function: Catalyzes the removal of a penultimate prolyl residue from the N-termini of peptides.
Domains: AMP_N (PF05195), Peptidase_M24 (PF00557)

Associated metabolites:
Prolyl; Tripeptide

Gene Ontology:
Molecular function: manganese ion binding; metalloaminopeptidase activity

References:
PMID 22046142